rsad2 (ZFIN:ZDB-GENE-050913-129)
Organism: Danio rerio
Type: Gene Ontology causal activity model

Annotated activities:
- rsad2 acts causally upstream of or within response to virus [direct assay: PMID 17371995]